EC 1.13.11.60: linoleate 8R-lipoxygenase

Reaction catalysed:
- (9Z,12Z)-octadecadienoate + O2 = (8R,9Z,12Z)-8-hydroperoxyoctadeca-9,12-dienoate
Other names: 5,8-linoleate diol synthase (bifunctional enzyme); 7,8-linoleate diol synthase (bifunctional enzyme)
Comments:
- The bifunctional enzyme from Aspergillus nidulans uses different heme domains to catalyze two separate reactions.
- Linoleic acid is oxidized within the N-terminal heme peroxidase domain to (8R,9Z,12Z)-8-hydroperoxyoctadeca-9,12-dienoate, which is subsequently isomerized by the C-terminal P450 heme thiolate domain to (5S,8R,9Z,12Z)-5,8-dihydroxyoctadeca-9,12-dienoate (cf. EC 5.4.4.5).
- The bifunctional enzyme from Gaeumannomyces graminis also catalyzes the oxidation of linoleic acid to (8R,9Z,12Z)-8-hydroperoxyoctadeca-9,12-dienoate, but its second domain isomerizes it to (7S,8S,9Z,12Z)-5,8-dihydroxyoctadeca-9,12-dienoate (cf. EC 5.4.4.6).
- Formerly EC 1.13.11.44.
Class: Oxidoreductases (EC 1.-.-.-) > Acting on single donors with incorporation of molecular oxygen (oxygenases). The oxygen incorporated need not be derived from O2 (EC 1.13.-.-) > With incorporation of two atoms of oxygen (EC 1.13.11.-)
Rhea reactions: (9Z,12Z)-octadecadienoate + O2 = (8R,9Z,12Z)-8-hydroperoxyoctadeca-9,12-dienoate (RHEA:25395)
Cofactors recorded on its proteins: heme b (7), Ca(2+) (2), heme (2)

Swiss-Prot proteins (8 in 7 organisms):
- Aspergillus fumigatus (strain ATCC MYA-4609 / CBS 101355 / FGSC A1100 / Af293) (Neosartorya fumigata): ppoA (Q4WPX2), ppoC (Q4WY82)
- Aspergillus fumigatus (strain CBS 144.89 / FGSC A1163 / CEA10) (Neosartorya fumigata): ppoA (B0Y6R2)
- Aspergillus nidulans (Emericella nidulans): ppoA (Q6RET3)
- Aspergillus nidulans (strain FGSC A4 / ATCC 38163 / CBS 112.46 / NRRL 194 / M139) (Emericella nidulans): ppoA (G5EB19)
- Colletotrichum graminicola (strain M1.001 / M2 / FGSC 10212) (Maize anthracnose fungus) (Glomerella graminicola): GLRG_10013 (E3QVI1)
- Gaeumannomyces graminis (Turf grass take-all root rot fungus) (Rhaphidophora graminis): Q9UUS2
- Pyricularia oryzae (strain 70-15 / ATCC MYA-4617 / FGSC 8958) (Rice blast fungus) (Magnaporthe oryzae): MGG_13239 (G4N4J5)
